Organism: Mus musculus

Receptors in cell-cell communication lists:
Fgfr1 (Fibroblast growth factor receptor 1): listed by Baccin 2020, Cain 2020, CellChatDB v2, CellTalkDB, ConnectomeDB2025, Ding 2016, LIANA mouse consensus, NicheNet v1, OmniPath ligrecextra, Skelly 2018; FGF signalling; secreted signaling; stimulation; GrowthFactor; secreted ligand; curators' verdict: not expressed; PMID 4393358, 23403721, 16597617, 10381577, 25772309, 10751172
Fgfr2 (Fibroblast growth factor receptor 2): listed by Baccin 2020, Cain 2020, CellChatDB v2, CellTalkDB, ConnectomeDB2025, Ding 2016, LIANA mouse consensus, NicheNet v1, Skelly 2018; FGF signalling; secreted signaling; GrowthFactor; secreted ligand; curators' verdict: not expressed; PMID 4393358, 16597617, 10381577, 10751172
Fgfr3 (Fibroblast growth factor receptor 3): listed by Baccin 2020, Cain 2020, CellChatDB v2, CellTalkDB, ConnectomeDB2025, Ding 2016, LIANA mouse consensus, NicheNet v1, Skelly 2018; FGF signalling; secreted signaling; inferred from the human pair; GrowthFactor; secreted ligand; curators' verdict: not expressed; PMID 4393358, 16597617, 10751172
Fgfr4 (Fibroblast growth factor receptor 4): listed by Baccin 2020, Cain 2020, CellChatDB v2, CellTalkDB, ConnectomeDB2025, LIANA mouse consensus, NicheNet v1, Skelly 2018, Yuzwa 2016; FGF signalling; secreted signaling; inferred from the human pair; GrowthFactor; secreted ligand; curators' verdict: not expressed; PMID 4393358, 16597617, 10751172
A0A0J9YUX1: listed by OmniPath ligrecextra; stimulation; PMID 25772309, 10751172, 16597617
A0A0R4IZY3: listed by OmniPath ligrecextra; stimulation; PMID 25772309, 10751172, 16597617
E9QK53: listed by OmniPath ligrecextra; stimulation; PMID 25772309, 8663044, 10751172, 23331499, 16597617, 10381577
Pik3cb (Phosphatidylinositol 4,5-bisphosphate 3-kinase catalytic subunit beta isoform): listed by NicheNet v1; predicted

Ligand: Fgf17
Protein name: Fibroblast growth factor 17